# prostaglandin F2alpha
Type: small molecule
Organism: Homo sapiens
Identifier: CHEBI:15553

Curated causal relations that act on it:
PTGS2 (Prostaglandin G/H synthase 2) up-regulates prostaglandin F2alpha (small molecule) by chemical modification.
  Evidence (PMID 20219869; Homo sapiens): NSAIDs are strong inhibitors of cycloxygenases (COX), and thereby impair the metabolism of arachidonic acid that is necessary for the synthesis of prostaglandins
  Evidence (PMID 11751058; Homo sapiens): Cox catalyzes two enzymatic activities;namely, the conversion of aa to the hydroperoxy endoperoxide pgg2, followed by its subsequent reduction to the labile product pgh2. Pgh2_ is the common substrate for a number of different cell-specific synthases, which convert pgh2_ to the individual pgs or tx, including pge2, pgi2_ (prostacyclin), pgd2, pgf2alfa, and txa2.